Tryptophan metabolism

ModelSEED model template for Gram-negative bacteria, version 7. Each reaction is followed by the functional roles that bring it into a model.

3 O2 + 4 o-Aminophenol => 6 H2O + 2 Isophenoxazine (rxn00054; conditional)
H2O + L-Tryptophan => NH3 + Pyruvate + indol (rxn00473; conditional)
  requires: Tryptophanase (EC 4.1.99.1)
O2 + indol => 2-Formylaminobenzaldehyde (rxn01680; conditional)
H2O + O2 + L-Tryptophan => NH3 + H2O2 + Indolepyruvate (rxn00477; conditional)
S-Adenosyl-L-methionine + Indolepyruvate <=> S-Adenosyl-homocysteine + H+ + 3-Methylindolepyruvate (rxn01449; conditional)
O2 + L-Tryptophan => N-Formylkynurenine (rxn00478; conditional)
  requires: Tryptophan 2,3-dioxygenase (EC 1.13.11.11) OR Indoleamine 2,3-dioxygenase (EC 1.13.11.52) OR Tryptophan 2,3-dioxygenase (EC 1.13.11.11) homolog
H2O + N-Formylkynurenine <=> L-Alanine + H+ + Formylanthranilate (rxn02767; conditional)
H2O + Formylanthranilate <=> Formate + H+ + Anthranilate (rxn00729; conditional)
O2 + Anthranilate + Tetrahydrobiopterin => H2O + Dihydrobiopterin + 3-Hydroxyanthranilate (rxn01327; conditional)
O2 + 3-Hydroxyanthranilate => H+ + 2-Amino-3-carboxymuconate semialdehyde (rxn01927; conditional)
  requires: 3-hydroxyanthranilate 3,4-dioxygenase (EC 1.13.11.6)
2-Amino-3-carboxymuconate semialdehyde => H2O + Quinolinate (rxn02989; spontaneous)
  requires: 3-hydroxyanthranilate 3,4-dioxygenase (EC 1.13.11.6)
O2 + L-Tryptophan => H2O + CO2 + Indole-3-acetamide (rxn00479; conditional)
  requires: Tryptophan 2-monooxygenase (EC 1.13.12.3)
H2O + Indole-3-acetamide => NH3 + Indoleacetate (rxn02222; conditional)
  requires: Aliphatic amidase amiE (EC 3.5.1.4) OR Indoleacetamide hydrolase (EC 3.5.1.-) OR amidase (EC 3.5.1.4)
O2 + H+ + Indoleacetate => CO2 + 3-Methyldioxyindole (rxn02218; gapfilling)
O2 + L-Tryptophan + H+ => CO2 + NH3 + 3-Indoleglycolaldehyde (rxn00480; conditional)
2-Oxoglutarate + L-Tryptophan <=> L-Glutamate + Indolepyruvate (rxn00483; conditional)
H+ + Indolepyruvate => CO2 + Indoleacetaldehyde (rxn01450; conditional)
  requires: Indole-3-pyruvate decarboxylase (EC 4.1.1.74)
H2O + NAD + Indoleacetaldehyde <=> NADH + 2 H+ + Indoleacetate (rxn01937; conditional)
O2 + Indoleacetate => 2-Formaminobenzoylacetate (rxn02223; gapfilling)
L-Tryptophan + H+ => CO2 + Tryptamine (rxn00484; conditional)
  requires: Aromatic-L-amino-acid decarboxylase (EC 4.1.1.28)
H2O + O2 + Tryptamine => NH3 + H2O2 + Indoleacetaldehyde (rxn01564; conditional)
H2O + O2 + Indoleacetaldehyde => H2O2 + H+ + Indoleacetate (rxn11964; conditional)
O2 + Dihydroxyindole => CO2 + H+ + Anthranilate (rxn00724; conditional)
H2O + L-Kynurenine <=> L-Alanine + H+ + Anthranilate (rxn00728; conditional)
  requires: Kynureninase (EC 3.7.1.3)
O2 + L-Tryptophan + Tetrahydrobiopterin => H2O + Dihydrobiopterin + 5-Hydroxy-L-tryptophan (rxn01325; conditional)
2-Oxoglutarate + 5-Hydroxy-L-tryptophan <=> L-Glutamate + 5-Hydroxyindolepyruvate (rxn01947; conditional)
2-Oxoglutarate + L-Kynurenine <=> L-Glutamate + 4-(2-Aminophenyl)-2,4-dioxobutanoate (rxn01435; conditional)
2-Oxoglutarate + 3-Hydroxy-L-kynurenine <=> L-Glutamate + 4-(2-Amino-3-hydroxyphenyl)-2,4-dioxobutanoate (rxn02912; conditional)
NADPH + O2 + H+ + L-Kynurenine => H2O + NADP + 3-Hydroxy-L-kynurenine (rxn01438; conditional)
  requires: Kynurenine 3-monooxygenase (EC 1.14.13.9)
H2O + 3-Hydroxy-L-kynurenine => L-Alanine + H+ + 3-Hydroxyanthranilate (rxn01930; conditional)
  requires: Kynureninase (EC 3.7.1.3)
4 O2 + 2 3-Hydroxyanthranilate => 2 H2O2 + 2 H+ + 2 O2- + Cinnavalininate (rxn11962; conditional)
NAD + Indolelactate <=> NADH + H+ + Indolepyruvate (rxn01447; conditional)
NAD + Tryptophol <=> NADH + H+ + Indoleacetaldehyde (rxn01938; conditional)
NADP + Tryptophol <=> NADPH + H+ + Indoleacetaldehyde (rxn01939; conditional)
NADH + O2 + H+ + Kynurenate => NAD + 7,8-Dihydro-7,8-dihydroxykynurenate (rxn02463; conditional)
NAD + 7,8-Dihydro-7,8-dihydroxykynurenate <=> NADH + 7,8-Dihydroxykynurenate (rxn02328; conditional)
O2 + 7,8-Dihydroxykynurenate => H+ + 5-(3'-Carboxy-3'-oxopropenyl)-4,6-dihydroxypicolinate (rxn02329; conditional)
NADPH + H+ + 5-(3'-Carboxy-3'-oxopropenyl)-4,6-dihydroxypicolinate <=> NADP + 5-(3'-Carboxy-3'-oxopropyl)-4,6-dihydroxypicolinate (rxn03361; conditional)
NADPH + O2 + H+ + Kynurenate => NADP + 7,8-Dihydro-7,8-dihydroxykynurenate (rxn02464; conditional)
O2 + Acetylindoxyl => H2O + N-Acetylisatin (rxn02732; gapfilling)
H2O + NAD + 5-(2'-Formylethyl)-4,6-dihydroxypicolinate <=> NADH + 2 H+ + 5-(2'-Carboxyethyl)-4,6-dihydroxypicolinate (rxn03365; conditional)
H2O + NADP + 5-(2'-Formylethyl)-4,6-dihydroxypicolinate <=> NADPH + 2 H+ + 5-(2'-Carboxyethyl)-4,6-dihydroxypicolinate (rxn03366; conditional)
NADPH + O2 + H+ + L-Cysteine + Indole-3-acetaldoxime => 2 H2O + NADP + S-(Indolylmethylthiohydroximoyl)-L-cysteine (rxn12018; gapfilling)
H2O + S-(Indolylmethylthiohydroximoyl)-L-cysteine <=> NH3 + Pyruvate + H+ + Indolylmethylthiohydroximate (rxn12019; gapfilling)
UDP-glucose + H+ + Indolylmethylthiohydroximate <=> UDP + Indolylmethyl-desulfoglucosinolate (rxn11701; conditional)
3-phosphoadenylylsulfate + Indolylmethyl-desulfoglucosinolate <=> Adenosine 3-5-bisphosphate + H+ + Glucobrassicin (rxn11704; gapfilling)
H2O + Glucobrassicin <=> D-Glucose + Sulfate + H+ + S + 3-Indoleacetonitrile (rxn02865; conditional)
2 H2O + 3-Indoleacetonitrile <=> NH3 + Indoleacetate (rxn02219; conditional)
2 NADPH + 2 O2 + L-Tryptophan + 2 H+ => 3 H2O + 2 NADP + CO2 + 3-Indoleacetaldoxime (rxn14002; conditional)
3-Indoleacetaldoxime <=> H2O + 3-Indoleacetonitrile (rxn02864; conditional)
NAD + CoA + H+ + 2-Oxoadipate <=> NADH + CO2 + Glutaryl-CoA (rxn01418; conditional)
NAD + NH3 + 2-Oxoadipate <=> H2O + NADH + 2 H+ + o-Aminomuconate (rxn01421; conditional)
NADP + NH3 + 2-Oxoadipate <=> H2O + NADPH + 2 H+ + o-Aminomuconate (rxn01422; conditional)
S-Adenosyl-L-methionine + Tryptamine <=> S-Adenosyl-homocysteine + H+ + N-Methyltryptamine (rxn01565; conditional)
H+ + 5-Hydroxy-L-tryptophan => CO2 + Serotonin (rxn01948; conditional)
  requires: Aromatic-L-amino-acid decarboxylase (EC 4.1.1.28)
H2O + O2 + Serotonin => NH3 + H2O2 + 5-Hydroxyindoleacetaldehyde (rxn02081; conditional)
H2O + NAD + 5-Hydroxyindoleacetaldehyde <=> NADH + 2 H+ + 5-Hydroxyindoleacetate (rxn03354; conditional)
S-Adenosyl-L-methionine + 5-Hydroxyindoleacetate <=> S-Adenosyl-homocysteine + H+ + 5-Methoxyindoleacetate (rxn03356; conditional)
O2 + 5-Hydroxy-L-tryptophan => 5-Hydroxy-N-formylkynurenine (rxn01949; conditional)
H2O + 5-Hydroxy-N-formylkynurenine <=> Formate + H+ + 5-Hydroxykynurenine (rxn03362; conditional)
CO2 + 5-Hydroxykynurenamine <=> H+ + 5-Hydroxykynurenine (rxn03360; conditional)
  requires: Aromatic-L-amino-acid decarboxylase (EC 4.1.1.28)
O2 + 5-Hydroxykynurenamine => NH3 + H2O2 + Quinoline-4,6-diol (rxn03359; conditional)
O2 + Serotonin => Formyl-5-hydroxykynurenamine (rxn02082; conditional)
S-Adenosyl-L-methionine + Serotonin <=> S-Adenosyl-homocysteine + H+ + N-Methylserotonin (rxn02083; conditional)
Acetyl-CoA + Serotonin => CoA + H+ + N-Acetylserotonin (rxn02084; conditional)
S-Adenosyl-L-methionine + N-Acetylserotonin <=> S-Adenosyl-homocysteine + H+ + Melatonin (rxn02244; conditional)
O2 + Melatonin => Formyl-N-acetyl-5-methoxykynurenamine (rxn02592; conditional)
H2O + H+ + o-Aminomuconate <=> NH3 + 4-Oxalocrotonate (rxn02743; conditional)
H2O + NAD + 2-Aminomuconate semialdehyde <=> NADH + 3 H+ + o-Aminomuconate (rxn02744; conditional)
Indole-3-acetamide <=> H2O + 3-Indoleacetonitrile (rxn02823; conditional)
H+ + 3-Hydroxy-L-kynurenine => CO2 + 3-Hydroxykynurenamine (rxn02913; conditional)
O2 + 3-Hydroxykynurenamine => NH3 + H2O2 + Quinoline-4,8-diol (rxn03358; conditional)
2 H+ + 2-Amino-3-carboxymuconate semialdehyde => CO2 + 2-Aminomuconate semialdehyde (rxn03003; conditional)
NADPH + O2 + H+ + indol => H2O + NADP + Indoxyl (rxn11560; conditional)
H2O + O2 + 5-Hydroxyindoleacetaldehyde => H2O2 + H+ + 5-Hydroxyindoleacetate (rxn11631; conditional)
5-Methyltetrahydrofolate + Serotonin <=> Tetrahydrofolate + 5-MeOT (rxn11970; conditional)
NADPH + O2 + Tryptamine => H2O + NADP + N-Hydroxyl-tryptamine (rxn14082; conditional)
NADPH + O2 + H+ + L-Cysteine + 3-Indoleacetaldoxime => 2 H2O + NADP + S-(Indolylmethylthiohydroximoyl)-L-cysteine (rxn14354; gapfilling)